SRPK2 (Homo sapiens): relations recorded in HumanCyc
The pairs below are inferred automatically from reactions and complexes. Any citations are for those, not for the pair itself.

SRPK2 catalyses a step that follows the step catalysed by OGA [PMID 11788610].